MNXR201080: reaction in the MetaNetX namespace

Reaction: L-seryl-[protein] + dodecanoyl-CoA = O-dodecanoyl-L-seryl-[protein] + CoA
Not balanced or not checked.
Compounds:
- L-seryl-[protein] (MNXM1091328; rheaG:9863)
- dodecanoyl-CoA (MNXM1092909; chebi:57375), C33H54N7O17P3S, charge -4, SMILES CCCCCCCCCCCC(=O)SCCNC(=O)CCNC(=O)[C@H](O)C(C)(C)COP(=O)([O-])OP(=O)([O-])OC[C@H]1O[C@@H](N2C=NC3=C2N=CN=C3N)[C@H](O)[C@@H]1OP(=O)([O-])[O-]
- O-dodecanoyl-L-seryl-[protein] (MNXM1563270; rheaG:17466)
- CoA (MNXM727276; chebi:57287), C21H32N7O16P3S, charge -4, SMILES CC(C)(COP(=O)([O-])OP(=O)([O-])OC[C@H]1O[C@@H](N2C=NC3=C2N=CN=C3N)[C@H](O)[C@@H]1OP(=O)([O-])[O-])[C@@H](O)C(=O)NCCC(=O)NCCS

The same reaction in each source database:
- Rhea 68296: L-seryl-[protein] + dodecanoyl-CoA = O-dodecanoyl-L-seryl-[protein] + CoA
